Emerging Roles and Therapeutic Implications of Epigenetic Modifications in Ovarian Cancer
The Emerging Roles and Therapeutic Implications of Epigenetic Modifications in Ovarian Cancer. Yu Wang, et al. Front Endocrinol (Lausanne). 2022;13:863541. PMC9127157, F4

Epigenetic modifications in the tumor microenvironment. NNMT can diminish histone methylation in CAFs, and CAFs secrete miR-21 and CXCL14, which enhance OC development, metastasis, and therapy resistance. MiR-21, miR-92a, and miR-221, which are abundant in MSC-derived exosomes, are associated with OC development. Epigenetic alterations in histone H3 lysine4 and histone H3 lysine27 methylation in TAMs can induce macrophage M2 polarization. Epithelial ovarian cancer (EOC)-released exosomal miRNAs and lncRNAs via the SOCS3/STAT3 pathway and miR-146b-5P/TRAF6/NF-κB/MMP2 pathway regulate the progression, migration and drug resistance of OC. CAF, cancer-associated fibroblast; MSC, mesenchymal stem cell; TAM, tumor-associated macrophage; CSC, cancer stem cell; NNMT, nicotinamide N-methyltransferase; DNMT, DNA methyltransferase; APAF1, apoptosis protease activator-1; APAF6, TNF receptor associated factor 6.

Text mining of the figure suggests these Homo sapiens genes: APAF1, LINC00092, NNMT, CXCL14, STAT3, SOCS3, TRAF6, MSC, TAM
Text mining of the figure suggests these Mus musculus genes: Apaf1, Nnmt, Cxcl14, Caf, Stat3, Socs3, Traf6, Msc
